Organism: Rattus norvegicus
Source: miRTarBase
Content: experimentally tested microRNA to target interactions; genes are those of the organism named

Repressed targets with strong evidence (1):
- Neurod1 (neuronal differentiation 1): immunoblot, Luciferase reporter assay, qRT-PCR; PMID 19854889

microRNA: rno-miR-190a-5p
